Category: innate immune complement
Organism: Homo sapiens
Source: ICELLNET, functional category of intercellular communication
Parent category: receptor

Members (9):
C3AR1, C5AR1, CR1, CR2, CSPG4, ITGAM, ITGAX, ITGB2, NRP1